fumitremorgin A biosynthesis (MetaCyc pathway; reactions matched in BKMS-react)

- verruculogen prenyltransferase (EC 2.5.1.107): dimethylallyl diphosphate + verruculogen = diphosphate + fumitremorgin A
   note: natural substrates
   ids: MetaCyc RXN-14421; BRENDA BR50541
- 12alpha,13alpha-dihydroxyfumitremorgin C prenyltransferase (EC 2.5.1.110): dimethylallyl diphosphate + 12alpha,13alpha-dihydroxyfumitremorgin C = diphosphate + fumitremorgin B
   note: natural substrates
   ids: MetaCyc RXN-14420; BRENDA BR50670
- verruculogen synthase (EC 1.14.11.38): fumitremorgin B + 2-oxoglutarate + dioxygen + L-ascorbate = verruculogen + succinate + CO2 + H2O + dehydroascorbate
   note: natural substrates
   ids: MetaCyc RXN-14407
- fumitremorgin C monooxygenase (EC 1.14.14.119): fumitremorgin C + reduced [NADPH-hemoprotein reductase] + dioxygen = 12alpha,13alpha-dihydroxyfumitremorgin C + oxidized [NADPH-hemoprotein reductase] + H2O
   note: natural substrates, generic, protein
   ids: MetaCyc RXN-14414
Gene names in square brackets are Swiss-Prot proteins with that EC number.